A glycan

[Properties]
* Mass: 789.7
* Composition: (Gal)1 (GalNAc)1 (GlcNAc)2

Name of this glycan: (Gal)1 (GalNAc)1 (GlcNAc)2
KEGG glycan G00209
